KRT13: innate immunity interactions
Curated in InnateDB. Organism: Homo sapiens.

- AES interacts with KRT13 (physical association). two hybrid, PMID 25416956
- ATP5O interacts with KRT13 (physical association). two hybrid, PMID 25416956